Preclinical and clinical evaluation of Hh signaling and ciliogenesis-targeted therapies
Multifaceted Role of Primary Cilia and Ciliary Proteins: A Potential Nexus for Hedgehog Signaling and Prostate Cancer. Jyoti B Kaushal, et al. Biochim Biophys Acta Mol Basis Dis. 2026 Mar;1872(3). PMC13034675, F5

The schematic summarizes the preclinical and clinical landscape of Hh pathway and ciliogenesis-based therapeutic strategies in PCa. Preclinical findings: Constitutive activation of the Shh–Ptch1–SMO–Gli cascade promotes tumor initiation, invasion, and metastasis in PCa models. Inhibition of Hh signaling with small-molecule inhibitors, along with genetic or pharmacologic modulation of ciliogenesis regulators (IFT88, KIF3a, Aurora A kinase, NEK2), effectively suppresses epithelial–mesenchymal transition (EMT), cancer stemness, and tumor growth. Clinical evaluation: Several SMO/Gli inhibitors have advanced to clinical trials but demonstrated limited efficacy in PCa treatment

Possible Homo sapiens genes, matched automatically to the figure's text: SMO, SUFU, GLI2, GLI3, IFT88, NEK2, AR
